3-O-{alpha-D-GlcNAc-[(1->4)-beta-D-GlcA-(1->4)-alpha-D-GlcNAc](n)-(1->4)-beta-D-GlcA-(1->3)-beta-D-Gal-(1->3)-beta-D-Gal-(1->4)-beta-D-Xyl}-L-seryl-[protein] (cpd43359) in ModelSEED biochemistry

Formed in:
- UDP-N-acetylglucosamine + 3-O-{[(1->4)-beta-D-GlcA-(1->4)-alpha-D-GlcNAc](n)-(1->4)-beta-D-GlcA-(1->3)-beta-D-Gal-(1->3)-beta-D-Gal-(1->4)-beta-D-Xyl}-L-seryl-[protein] <=> UDP + H+ + 3-O-{alpha-D-GlcNAc-[(1->4)-beta-D-GlcA-(1->4)-alpha-D-GlcNAc](n)-(1->4)-beta-D-GlcA-(1->3)-beta-D-Gal-(1->3)-beta-D-Gal-(1->4)-beta-D-Xyl}-L-seryl-[protein] (rxn49042)
Consumed in:
- UDPglucuronate + 3-O-{alpha-D-GlcNAc-[(1->4)-beta-D-GlcA-(1->4)-alpha-D-GlcNAc](n)-(1->4)-beta-D-GlcA-(1->3)-beta-D-Gal-(1->3)-beta-D-Gal-(1->4)-beta-D-Xyl}-L-seryl-[protein] <=> UDP + H+ + 3-O-{[(1->4)-beta-D-GlcA-(1->4)-alpha-D-GlcNAc](n+1)-(1->4)-beta-D-GlcA-(1->3)-beta-D-Gal-(1->3)-beta-D-Gal-(1->4)-beta-D-Xyl}-L-seryl-[protein] (rxn49376)